MOSPD3 (Homo sapiens): relations recorded in Comparative Toxicogenomics Database
Gene-to-gene relations here were derived automatically, often by joining two papers through a shared chemical. They need not mean that one gene acts on the other.

MOSPD3 has its expression controlled by INS [PMID 28628672].
MOSPD3 is affected by 17beta-estradiol [PMID 31614463]; 3-isobutyl-1-methyl-7H-xanthine [PMID 28628672]; Delta(9)-tetrahydrocannabinol [PMID 29691375]; N(alpha)-methyl-L-tryptophan [PMID 31054353]; Resveratrol [PMID 23557933]; atrazine [PMID 22378314]; benzo[a]pyrene [PMID 27901495]; bisphenol A [PMID 28628672]; cisplatin [PMID 27392435]; cyclosporin A [PMID 20106945]; dexamethasone [PMID 28628672]; diuron [PMID 35967413]; indometacin [PMID 28628672]; ozone [PMID 35430440]; perfluorononanoic acid [PMID 32588087]; silicon dioxide [PMID 25895662]; sunitinib [PMID 31533062]; valproic acid [PMID 25979313].